Curated chemical-gene interactions, Comparative Toxicogenomics Database
Organism: organism not stated

The compound results in decreased activity of protein:
- JAK2 (PMID 11823534)
- JAK3 (PMID 25061499)
- STAT3 (PMID 14985304)

The compound results in increased activity of protein:
- IFNG (PMID 22440610)

The compound affects the activity of protein:
- JAK2 (PMID 11751460)

The compound results in decreased phosphorylation of protein:
- JAK2 (PMID 17993459)

The compound results in decreased susceptibility to protein:
- LEP (PMID 17993459)

Interactions in context:
- the compound inhibits the reaction [LEP protein results in increased expression of BCL2L1 protein] (PMID 17993459)
- [the compound results in decreased activity of JAK2 protein] inhibits the reaction [2-amino-1-methyl-6-phenylimidazo(4,5-b)pyridine promotes the reaction [[Dexamethasone co-treated with INS protein co-treated with PRL protein] results in increased expression of CTNNB1 mRNA]] (PMID 11751460)
- [the compound results in decreased activity of JAK2 protein] inhibits the reaction [[Dexamethasone co-treated with INS protein co-treated with PRL protein] results in increased expression of CTNNB1 mRNA] (PMID 11751460)
- the compound inhibits the reaction [LEP protein results in decreased susceptibility to Iron] (PMID 17993459)
- the compound inhibits the reaction [LEP protein results in increased expression of SOD2 protein] (PMID 17993459)
- the compound inhibits the reaction [LEP protein results in increased phosphorylation of STAT3 protein] (PMID 17993459)

Effects on cell and tissue processes:
- the compound affects negative regulation of epidermal growth factor-activated receptor activity (PMID 24262764)
- the compound metabolite inhibits the reaction [CCL2 protein promotes the reaction [Serotonin results in increased positive regulation of vascular associated smooth muscle cell proliferation]], in Myocytes, Smooth Muscle, Cells, Cultured (PMID 11455205)

Compound: alpha-cyano-(3,4-dihydroxy)-N-benzylcinnamide (MeSH C095512)
